Tetrahydrobiopterin biosynthetic process 2 (Mouse)
GO-CAM causal activity model. Organism: Mus musculus.
Gene products: Dhfr, Prkg2, Spr

Steps, upstream to downstream:
1. oxidoreductase activity
   dyspropterin => sepiapterin
   occurs in: cytosol
   part of: tetrahydrobiopterin biosynthetic process
   provides input for step 3 (Spr sepiapterin reductase (NADP+) activity)
2. cGMP-dependent protein kinase activity, enabled by Prkg2 [sequence orthology: PMID 8137944]
   part of: biological regulation
   directly positively regulates (+) step 3 (Spr sepiapterin reductase (NADP+) activity) [sequence orthology: PMID 8137944]
3. sepiapterin reductase (NADP+) activity, enabled by Spr [direct assay: PMID 23640889]
   hydron + sepiapterin + NADPH(4-) => D-erythro-7,8-dihydrobiopterin + NADP(3-)
   occurs in: cytosol [PMID 23640889]
   part of: tetrahydrobiopterin biosynthetic process [PMID 23640889]
   provides input for step 4 (Dhfr oxidoreductase activity, acting on the CH-NH group of donors, NAD or NADP as acceptor)
4. oxidoreductase activity, acting on the CH-NH group of donors, NAD or NADP as acceptor, enabled by Dhfr [mutant phenotype: PMID 19666465, PMID 21402147]
   D-erythro-7,8-dihydrobiopterin + hydron + NADPH(4-) => 5,6,7,8-tetrahydrobiopterin + NADP(3-)
   occurs in: cytosol [PMID 26381869]
   part of: tetrahydrobiopterin biosynthetic process [PMID 19666465, PMID 21402147]
5. biological regulation
   positively regulates (+) tetrahydrobiopterin biosynthetic process [sequence orthology: PMID 8137944]